cept-1, Protein CEPT-1 (Caenorhabditis elegans)

Lipid-related gene in the LIPID MAPS Proteome Database (LMP008070). Gene ID 184847. UniProt G5EC09, G5EBS7.

Synonyms: CELE_F22E10.5
Similarity: Belongs to the CDP-alcohol phosphatidyltransferase class-I family
Similarity: Belongs to the CDP-alcohol phosphatidyltransferase class-I family. {ECO:0000256 RuleBase:RU003750}.
Reactome pathways: Glycerophospholipid biosynthesis; Metabolism; Metabolism of lipids and lipoproteins; Phospholipid metabolism; Synthesis of PC
GO function: phosphotransferase activity, for other substituted phosphate groups (IEA)
GO process: phospholipid biosynthetic process (IEA)
GO component: membrane (IEA)
Domains: CDP-alcohol phosphatidyltransferase; Choline/ethanolamine phosphotransferase